L-valine biosynthesis in Tropheryma whipplei (strain TW08/27) (Whipple's bacillus)

Class: Amino-acid biosynthesis

Sub-pathway: L-valine from pyruvate
Step 2 of 4: Ketol-acid reductoisomerase (NADP(+)), gene ilvC (TW565), UniProt Q83HI9, EC 1.1.1.86
  (2R)-2,3-dihydroxy-3-methylbutanoate + NADP(+) = (2S)-2-acetolactate + NADPH + H(+) [RHEA:22068]
  (2R,3R)-2,3-dihydroxy-3-methylpentanoate + NADP(+) = (S)-2-ethyl-2-hydroxy-3-oxobutanoate + NADPH + H(+) [RHEA:13493]
  Cofactors: Mg(2+)
  Evidence for the pathway: by sequence model
Step 3 of 4: Dihydroxy-acid dehydratase, gene ilvD (TW568), UniProt Q83HI6, EC 4.2.1.9
  (2R)-2,3-dihydroxy-3-methylbutanoate => 3-methyl-2-oxobutanoate + H2O [RHEA:24809]
  (2R,3R)-2,3-dihydroxy-3-methylpentanoate => (S)-3-methyl-2-oxopentanoate + H2O [RHEA:27694]
  Cofactors: [2Fe-2S] cluster, Mg(2+)
  Function: Functions in the biosynthesis of branched-chain amino acids. Catalyzes the dehydration of (2R,3R)-2,3-dihydroxy-3-methylpentanoate (2,3-dihydroxy-3-methylvalerate) into 2-oxo-3-methylpentanoate (2-oxo-3-methylvalerate) and of (2R)-2,3-dihydroxy-3-methylbutanoate (2,3-dihydroxyisovalerate) into 2-oxo-3-methylbutanoate (2-oxoisovalerate), the penultimate precursor to L-isoleucine and L-valine, respectively.
  Evidence for the pathway: by sequence model
